MNXR149472: ent-Kaur-16-ene,NADPH:oxygen oxidoreductase (hydroxylating)

Reaction: ent-kaur-16-en-19-al + O2 + NADPH = NADP(+) + ent-kaur-16-en-19-oate + H2O
Mass and charge balanced.
Compounds:
- ent-kaur-16-en-19-al (MNXM1364076; chebi:15418), C20H30O, charge 0, SMILES C=C1C[C@@]23CC[C@H]4[C@@](C)(CCC[C@@]4(C)C=O)[C@@H]2CC[C@@H]1C3
- O2 (MNXM735438; chebi:15379), O2, charge 0, SMILES O=O
- NADPH (MNXM738702; chebi:57783), C21H26N7O17P3, charge -4, SMILES NC(=O)C1=CN([C@@H]2O[C@H](COP(=O)([O-])OP(=O)([O-])OC[C@H]3O[C@@H](N4C=NC5=C4N=CN=C5N)[C@H](OP(=O)([O-])[O-])[C@@H]3O)[C@@H](O)[C@H]2O)C=CC1
- NADP(+) (MNXM5; chebi:58349), C21H25N7O17P3, charge -3, SMILES NC(=O)C1=CC=C[N+]([C@@H]2O[C@H](COP(=O)([O-])OP(=O)([O-])OC[C@H]3O[C@@H](N4C=NC5=C4N=CN=C5N)[C@H](OP(=O)([O-])[O-])[C@@H]3O)[C@@H](O)[C@H]2O)=C1
- ent-kaur-16-en-19-oate (MNXM728350; chebi:57297), C20H29O2, charge -1, SMILES C=C1C[C@@]23CC[C@H]4[C@@](C)(CCC[C@@]4(C)C(=O)[O-])[C@@H]2CC[C@@H]1C3
- H2O (WATER; mnx:WATER), H2O, charge 0, SMILES [H]O[H]
EC numbers: 1.14.13.78 (Transferred entry: 1.14.14.86)

The same reaction in each source database:
- ModelSEED rxn04167 (ent-Kaur-16-ene,NADPH:oxygen oxidoreductase (hydroxylating); R06293; ent-kaur-16-ene,NADPH:oxygen oxidoreductase (hydroxylating); ent-kaurene oxidase): NADPH + O2 + Kaurenal = H2O + NADP + Kaurenic acid
- ModelSEED rxn24318 (ent-kaur-16-ene,NADPH:oxygen oxidoreductase (hydroxylating); RXN-7580.d; ent-Kaur-16-ene,NADPH:oxygen oxidoreductase (hydroxylating); ent-kaurene oxidase): NADPH + O2 + Kaurenal = H2O + NADP + Kaurenic acid
- ModelSEED rxn30904 (RXN-7580; ent-Kaur-16-ene,NADPH:oxygen oxidoreductase (hydroxylating); ent-kaur-16-ene,NADPH:oxygen oxidoreductase (hydroxylating); ent-kaurene oxidase; reac_936): NADPH + O2 + Kaurenal = H2O + NADP + Kaurenic acid
